MNXR172582: tryptophan 2-monooxygenase

Reaction: CO2 + 3-Methylsulfanylpropanamide + H2O = O2 + L-methionine
Mass and charge balanced.
Compounds:
- CO2 (MNXM13; chebi:16526), CO2, charge 0, SMILES O=C=O
- 3-Methylsulfanylpropanamide (MNXM819729; sabiorkM:30613), C4H9NOS, charge 0, SMILES CSCCC(=N)O
- H2O (WATER; mnx:WATER), H2O, charge 0, SMILES [H]O[H]
- O2 (MNXM735438; chebi:15379), O2, charge 0, SMILES O=O
- L-methionine (MNXM738804; chebi:57844), C5H11NO2S, charge 0, SMILES CSCC[C@H]([NH3+])C(=O)[O-]
EC numbers: 1.13.12.3 (tryptophan 2-monooxygenase)

The same reaction in each source database:
- SABIO-RK 14754: L-Methionine + O2 = H2O + CO2 + 3-Methylsulfanylpropanamide
